LncRNAs are involved in the AR pathway to regulate enzalutamide resistance
Long noncoding RNA mediates enzalutamide resistance and transformation in neuroendocrine prostate cancer. Zhe Zhu, et al. Front Oncol. 2024;14(NA). PMC11625809, F3

LncRNAs are involved in the AR pathway to regulate enzalutamide resistance. LINC00675: blocked the inter-AR and MDM2 region; HOTAIR: HOTAIR binds to AR to block its interaction with MDM2 and inhibit AR ubiquitination; PCBP1-AS1: PCBP1-AS1 expression was reduced to inhibit AR/AR-V7 and USP22 binding and promote AR ubiquitination; LBCS: acted as a scaffold for interaction with hnRNPK and AR mRNA interaction to inhibit AR expression; MALAT1: induced high expression of MALAT1/AR-V7 axis. AR, androgen receptor; MDM2, mousedouble minute 2; AR/AR-V7, Androgen receptor splicing variant 7; USP22, ubiquitin-specific processing peptidase 22; hnRNPK, heterogeneous nuclear ribonucleoprotein; MALAT1, metastasis associated lung adenocarcinoma transcript 1

Candidate Homo sapiens genes, from OCR of the figure and alias matching: PCBP1-AS1, HNRNPK, HOTAIR, AR, MDM2, USP22, MALAT1
